Alternate Carbon Metabolism in Escherichia coli 55989 (part 2 of 2)
Subsystem of iEC55989_1330, a genome-scale metabolic model of Escherichia coli 55989. It holds 198 reactions and 174 genes.

- L-Xylulose 5-phosphate -> L-Ribulose 5-phosphate in the cytosol. L-xylulose 5-phosphate 3-epimerase (EC 5.-.-.-, 5.1.3.22), encoded by ulaE [EC55989_4754]. Rhea 18498, 18500; KEGG R03244; MetaNetX MNXR105224.
- Trans-Cinnamate + H+ + NADH + O2 -> Cis-3-(3-carboxyethenyl)-3,5-cyclohexadiene-1,2-diol + NAD+ in the cytosol. Cinnamate dioxygenase (EC 1.14.12.19), encoded by hcaE [EC55989_2824] and hcaF [EC55989_2825] and hcaC [EC55989_2826] and hcaD [EC55989_2828]. Rhea 25060, 25058; KEGG R06783; MetaNetX MNXR96722.
- Cis-3-(3-carboxyethenyl)-3,5-cyclohexadiene-1,2-diol + NAD+ -> 2,3-dihydroxicinnamic acid + H+ + NADH in the cytosol. 2,3-dihydroxycinnamate dehydrogenase (EC 1.3.1.87), encoded by hcaB [EC55989_2827]. Rhea 25068, 25067; KEGG R06785; MetaNetX MNXR97378.
- Cytidine + H2O -> Cytosine + D-Ribose in the cytosol. Cytidine hydrolase (EC 3.2.2.3, 3.2.2.8), encoded by rihB [EC55989_2415] or rihA [EC55989_0645] or rihC [EC55989_0029]. Rhea 27958, 27959; KEGG R02137; MetaNetX MNXR97040.
- 2,3-diaminopropionate + H2O -> 2 Ammonium + Pyruvate in the cytosol. 2,3-diaminopropionate amonnia lyase (EC 4.3.1.15), encoded by ygeX [EC55989_3158]. Rhea 22085, 22087; KEGG R00195; MetaNetX MNXR97138.
- Diacetylchitobiose-6-phosphate + H2O -> N-Acetyl-D-glucosamine 6-phosphate + N-Acetyl-D-glucosamine in the cytosol. Diacetylchitobiose-6-phosphate hydrolase, encoded by chbF [EC55989_1902]. MetaNetX MNXR96671.
- 2,5-diketo-D-gluconate + H+ + NADPH -> 2-Dehydro-L-gulonate + NADP+ in the cytosol. 2,5-diketo-D-gluconate reductase, encoded by dkgB [EC55989_0205] or dkgA [EC55989_3429]. MetaNetX MNXR97489.
- 2-Dehydro-L-gulonate + H+ + NADH -> D-Gluconate + NAD+ in the cytosol. 2-Dehydro-L-gulonate reductase to gluconate (NADH), encoded by tiaE [EC55989_4009]. MetaNetX MNXR94785.
- 5-Dehydro-D-gluconate + H+ + NADPH <-> D-Gluconate + NADP+ in the cytosol. 5-dehydro-D-gluconate reductase (EC 1.1.1.69), encoded by idnO [EC55989_4824]. Rhea 23937, 23939; KEGG R01740; MetaNetX MNXR95065.
- ATP + D-Gluconate -> 6-Phospho-D-gluconate + ADP + H+ in the cytosol. Gluconokinase (EC 2.7.1.12), encoded by idnK [EC55989_4826] or gntK [EC55989_3846]. Rhea 19434, 19436; KEGG R01737; MetaNetX MNXR100390.
- 2-Dehydro-L-gulonate + H+ + NADPH -> D-Gluconate + NADP+ in the cytosol. 2-Dehydro-L-gulonate reductase to gluconate (NADPH), encoded by tiaE [EC55989_4009]. MetaNetX MNXR94786.
- 2-Dehydro-L-gulonate + H+ + NADH -> L-Idonate + NAD+ in the cytosol. 2-dehydro-L-gulonate reductase (NADH), encoded by tiaE [EC55989_4009]. MetaNetX MNXR94787.
- 5-Dehydro-D-gluconate + H+ + NADH <-> L-Idonate + NAD+ in the cytosol. L-idonate 5-dehydrogenase (EC 1.1.1.264, 1.1.1.366), encoded by idnD [EC55989_4825]. Rhea 21175, 21173; KEGG R05683; MetaNetX MNXR100801.
- 2-Dehydro-L-gulonate + H+ + NADPH -> L-Idonate + NADP+ in the cytosol. 2-dehydro-L-gulonate reductase (NADPH), encoded by tiaE [EC55989_4009]. MetaNetX MNXR94788.
- 2,5-diketo-D-gluconate + H+ + NADH -> 5-Dehydro-D-gluconate + NAD+ in the cytosol. 2,5-diketo-D-gluconate reductase (NADH), encoded by tiaE [EC55989_4009]. Rhea 30103, 30105; MetaNetX MNXR97490.
- 5-Dehydro-D-gluconate + H+ + NADPH -> L-Idonate + NADP+ in the cytosol. L-indonate 5-dehydrogenase (NADP) (EC 1.1.1.264), encoded by idnD [EC55989_4825]. Rhea 21176, 21179; KEGG R05684; MetaNetX MNXR100802.
- 2,5-diketo-D-gluconate + H+ + NADPH -> 5-Dehydro-D-gluconate + NADP+ in the cytosol. 2,5-diketo-D-gluconate reductase (NADPH) (EC 1.1.1.215), encoded by tiaE [EC55989_4009]. Rhea 27637, 27635; KEGG R08879; MetaNetX MNXR97491.
- 2,3-Dioxo-L-gulonate + H+ + NADH -> 3-Dehydro-L-gulonate + NAD+ in the cytosol. 2,3 dioxo-L-gulonate reductase (EC 1.1.1.130), encoded by yiaK [EC55989_4032]. Rhea 21927, 21925; KEGG R02637; MetaNetX MNXR97688.
- 3-Dehydro-L-gulonate + ATP -> 3-keto-L-gulonate-6-phosphate + ADP + H+ in the cytosol. 3-keto-L-gulonate kinase (EC 2.7.1.53), encoded by lyxK [EC55989_4037]. Rhea 28222, 28223; KEGG R07127; MetaNetX MNXR94909.
- 6,7-Dihydropteridine + 3 H+ + NADPH -> NADP+ + 5,6,7,8-tetrahydropteridine in the cytosol. Dihydropteridine reductase (EC 1.5.1.34), encoded by nfnB [EC55989_0569]. Rhea 17867, 17866; KEGG R07355; MetaNetX MNXR97443. Closed in the default model.
- 6,7-Dihydropteridine + 3 H+ + NADH -> NAD+ + 5,6,7,8-tetrahydropteridine in the cytosol. Dihydropteridine reductase (NADH) (EC 1.5.1.34), encoded by nfnB [EC55989_0569]. Rhea 17871, 17869; KEGG R07354; MetaNetX MNXR97444. Closed in the default model.
- D-tartrate -> H2O + Oxaloacetate in the cytosol. D(-)-tartrate dehydratase (EC 4.2.1.81), encoded by fumA [EC55989_1778]. Rhea 18289, 18291; KEGG R00340; MetaNetX MNXR97802.
- ATP + D-Fructose 1-phosphate -> ADP + D-Fructose 1,6-bisphosphate + H+ in the cytosol. Fructose-1-phosphate kinase (EC 2.7.1.56), encoded by fruK [EC55989_2421]. Rhea 14216, 14213; MetaNetX MNXR99652.
- Psicoselysine <-> Fructoselysine in the cytosol. Fructoselysine 3-epimerase, encoded by frlC [EC55989_3778]. Rhea 28391, 28390; MetaNetX MNXR99654.
- ATP + Fructoselysine -> ADP + Fructoselysine Phosphate + H+ in the cytosol. Fructoselysine Kinase, encoded by frlD [EC55989_3779]. MetaNetX MNXR99655.
- Glycerol 2-phosphate + H2O -> Glycerol + Phosphate in the cytosol. Glycerol-2-phosphate phosphatase (EC 3.1.3.19), encoded by suhB [EC55989_2818]. Rhea 13106, 13108; KEGG R01043; MetaNetX MNXR99852.
- Glycerol 2-phosphate + H2O -> Glycerol + Phosphate in the periplasm. Glycerol 2-phosphate phosphatase (periplasmic) (EC 3.1.3.19), encoded by aphA [EC55989_4549]. Rhea 13106, 13108; KEGG R01043; MetaNetX MNXR99852.
- D-Galactarate -> 5-Dehydro-4-deoxy-D-glucarate + H2O in the cytosol. Galactarate dehydratase (EC 4.2.1.42), encoded by garD [EC55989_3546]. Rhea 16008, 16006; KEGG R05608; MetaNetX MNXR99955.
- 5-Dehydro-4-deoxy-D-glucarate -> 2-Hydroxy-3-oxopropanoate + Pyruvate in the cytosol. 5-dehydro-4-deoxyglucarate aldolase (EC 4.1.2.20), encoded by garL [EC55989_3544]. Rhea 27727, 27726; KEGG R02754; MetaNetX MNXR100219.
- Hydroxypyruvate <-> 2-Hydroxy-3-oxopropanoate in the cytosol. Hydroxypyruvate isomerase (EC 5.3.1.22), encoded by hyi [EC55989_0523]. Rhea 11955, 11954; KEGG R01394; MetaNetX MNXR100692.
- 2-Hydroxy-3-oxopropanoate + H+ + NADH <-> (R)-Glycerate + NAD+ in the cytosol. Tartronate semialdehyde reductase (EC 1.1.1.60), encoded by glxR [EC55989_0524] or garR [EC55989_3543]. Rhea 18846, 18845; KEGG R01745; MetaNetX MNXR100682.
- L-Galactonate + NAD+ -> H+ + NADH + D-Tagaturonate in the cytosol. L-galactonate oxidoreductase (EC 1.1.1.), encoded by yjjN [EC55989_5020]. Rhea 30184, 30186; MetaNetX MNXR99956.
- D-Galacturonate <-> D-Tagaturonate in the cytosol. Glucuronate isomerase (D-galacturonate) (EC 5.3.1.12), encoded by uxaC [EC55989_3506]. KEGG R01983; MetaNetX MNXR100469.
- D-Altronate + NAD+ <-> H+ + NADH + D-Tagaturonate in the cytosol. Tagaturonate reductase (EC 1.1.1.58), encoded by uxaB [EC55989_1654]. Rhea 17816, 17814; KEGG R02555; MetaNetX MNXR104710.
- D-Galactonate -> 2-Dehydro-3-deoxy-D-galactonate + H2O in the cytosol. Galactonate dehydratase (EC 4.2.1.140, 4.2.1.6), encoded by dgoD [EC55989_4161]. Rhea 18651, 18652; KEGG R03033; MetaNetX MNXR99957.
- 2-Dehydro-3-deoxy-D-galactonate + ATP -> 2-Dehydro-3-deoxy-D-galactonate 6-phosphate + ADP + H+ in the cytosol. 2-dehydro-3-deoxygalactonokinase (EC 2.7.1.58, 2.7.1.178), encoded by dgoK [EC55989_4163]. Rhea 16527, 16525; KEGG R03387; MetaNetX MNXR97213.
- L-Fucose <-> L-fuculose in the cytosol. L-fucose isomerase (EC 5.3.1.3), encoded by fucI [EC55989_3081]. MetaNetX MNXR99468.
- ATP + L-fuculose -> ADP + L-Fuculose 1-phosphate + H+ in the cytosol. L-fuculokinase (EC 2.7.1.51), encoded by fucK [EC55989_3082]. Rhea 12376, 12378; KEGG R03241; MetaNetX MNXR99469.
- D-Glucarate -> 5-Dehydro-4-deoxy-D-glucarate + H2O in the cytosol. Glucarate dehydratase (EC 4.2.1.40), encoded by gudD [EC55989_3065]. Rhea 14574, 14576; KEGG R02752; MetaNetX MNXR100220.
- Beta D-Galactose -> D-Galactose in the periplasm. Aldose-1-epimerase (EC 5.1.3.3), encoded by galM [EC55989_0735]. Rhea 28677, 28675; MetaNetX MNXR99987.
- H2O + Melibiose -> D-Galactose + D-Glucose in the cytosol. A-galactosidase (melibiose) (EC 3.2.1.22), encoded by melA [EC55989_4610]. MetaNetX MNXR138470.
- ATP + D-Galactose <-> ADP + Alpha-D-Galactose 1-phosphate + H+ in the cytosol. Galactokinase (EC 2.7.1.6), encoded by wcaK [EC55989_2301] or galK [EC55989_0736]. Rhea 13556, 13554; KEGG R01092; MetaNetX MNXR99985.
- Galactitol 1-phosphate + NAD+ <-> H+ + NADH + D-Tagatose 6-phosphate in the cytosol. Galactitol-1-phosphate dehydrogenase (EC 1.1.1.251), encoded by gatD [EC55989_2345]. KEGG R05571; MetaNetX MNXR100275.
- ATP + D-Tagatose 6-phosphate -> ADP + H+ + D-Tagatose 1,6-biphosphate in the cytosol. Phosphofructokinase (EC 2.7.1.11, 2.7.1.144, 2.7.1.56), encoded by pfkA [EC55989_4394]. Rhea 12420, 12421; KEGG R03236; MetaNetX MNXR102509.
- D-Glucuronate <-> D-Fructuronate in the cytosol. Glucuronate isomerase (D-glucuronate) (EC 5.3.1.12), encoded by uxaC [EC55989_3506]. Rhea 13051, 13050; KEGG R01482; MetaNetX MNXR100468.
- D-Mannonate + NAD+ <-> D-Fructuronate + H+ + NADH in the cytosol. Mannonate oxidoreductase (EC 1.1.1.57), encoded by uxuB [EC55989_4988]. Rhea 15729, 15732; KEGG R02454; MetaNetX MNXR101389.
- H+ + Hydroxypyruvate + NADH -> (R)-Glycerate + NAD+ in the cytosol. Hydroxypyruvate reductase (NADH) (EC 1.1.1.26, 1.1.1.29, 1.1.1.81), encoded by ycdW [EC55989_1146] or tiaE [EC55989_4009]. Rhea 17906, 17907; KEGG R01388; MetaNetX MNXR100325.
- H+ + Hydroxypyruvate + NADPH -> (R)-Glycerate + NADP+ in the cytosol. Hydroxypyruvate reductase (NADPH) (EC 1.1.1.79, 1.1.1.81), encoded by ycdW [EC55989_1146] or tiaE [EC55989_4009]. Rhea 18660, 18659; KEGG R01392; MetaNetX MNXR100336.
- L-Lyxose -> L-Xylulose in the cytosol. Lyxose isomerase (EC 5.3.1.-), encoded by rhaA [EC55989_4381]. KEGG R01906; MetaNetX MNXR138561.
- ATP + L-Xylulose -> ADP + H+ + L-Xylulose 5-phosphate in the cytosol. L-xylulokinase (EC 2.7.1.53), encoded by araB [EC55989_0061] or lyxK [EC55989_4037]. Rhea 18871, 18872; KEGG R01901; MetaNetX MNXR138925.
- D-Malate + NAD+ -> CO2 + NADH + Pyruvate in the cytosol. Malate decarboxylating oxidoreductase (decarboxylating) (EC 1.1.1.83), encoded by yeaU [EC55989_1973]. Rhea 18366, 18365; KEGG R00215; MetaNetX MNXR101339.
- H2O + 2(alpha-D-Mannosyl-6-phosphate)-D-glycerate -> (R)-Glycerate + D-Mannose 6-phosphate in the cytosol. 2-O-alpha-mannosyl-6-phosphate-D-glycerate hydrolase (EC 3.2.1.170), encoded by mngB [EC55989_0715]. KEGG R09645; MetaNetX MNXR101397.
- H2O + D-Mannose 6-phosphate -> D-Mannose + Phosphate in the cytosol. Mannose 6-phosphate phosphatase, encoded by ybiV [EC55989_0867]. Rhea 28556, 28557; MetaNetX MNXR101671.
- ATP + D-Mannose -> ADP + H+ + D-Mannose 6-phosphate in the cytosol. Hexokinase (D-mannose:ATP) (EC 2.7.1.1, 2.7.1.7), no gene assigned. Rhea 11028, 11030; KEGG R01326; MetaNetX MNXR95795.
- D-Mannose 1-phosphate <-> D-Mannose 6-phosphate in the cytosol. Phosphomannomutase (EC 5.4.2.8), encoded by cpsG [EC55989_2304]. Rhea 11141, 11143; KEGG R01818; MetaNetX MNXR101729.
- H2O + Lactose -> D-Galactose + D-Glucose in the cytosol. B-galactosidase (EC 3.2.1.23, 3.2.1.108), encoded by lacZ [EC55989_0351]. Rhea 10077, 10078; KEGG R06114, R01100; MetaNetX MNXR101000.
- H2O + Lactose -> D-Galactose + D-Glucose in the periplasm. B-galactosidase (EC 3.2.1.23, 3.2.1.108), encoded by bglX [EC55989_2382]. Rhea 10077, 10078; KEGG R06114, R01100; MetaNetX MNXR101000.
- D-Mannonate -> 2-Dehydro-3-deoxy-D-gluconate + H2O in the cytosol. D-mannonate hydrolyase (EC 4.2.1.8), encoded by uxuA [EC55989_4987]. Rhea 20098, 20097; KEGG R05606; MetaNetX MNXR138624.
- 2-Phosphoglycolate + H2O -> Glycolate + Phosphate in the cytosol. Phosphoglycolate phosphatase (EC 3.1.3.18), encoded by gph [EC55989_3790]. Rhea 14369, 14371; KEGG R01334; MetaNetX MNXR102543.
- Glycolate + Ubiquinone-8 -> Glyoxylate + Ubiquinol-8 in the cytosol. Glycolate oxidase, encoded by glcD [EC55989_3389] and glcF [EC55989_3387] and glcE [EC55989_3388]. MetaNetX MNXR100339.
- Glycolate + Menaquinone 8 -> Glyoxylate + Menaquinol 8 in the cytosol. Glycolate oxidase, encoded by glcD [EC55989_3389] and glcF [EC55989_3387] and glcE [EC55989_3388]. MetaNetX MNXR100340.
- 2-Demethylmenaquinone 8 + Glycolate -> 2-Demethylmenaquinol 8 + Glyoxylate in the cytosol. Glycolate oxidase, encoded by glcD [EC55989_3389] and glcF [EC55989_3387] and glcE [EC55989_3388]. MetaNetX MNXR100341.
- 2-Oxobutanoate + CoA -> Formate + Propanoyl-CoA in the cytosol. 2-Oxobutanoate formate lyase (EC 2.3.1.54), encoded by ((pflA [EC55989_0947] and tdcE [EC55989_3531]) and yfiD [EC55989_2868]) or (pflA [EC55989_0947] and tdcE [EC55989_3531]). Rhea 28055, 28056; KEGG R06987; MetaNetX MNXR102135.
- Formyl-CoA(4-) + Oxalate <-> Formate + Oxalyl-CoA in the cytosol. Formyl-CoA Transferase (EC 2.8.3.16), encoded by frc [EC55989_2667]. Rhea 16546, 16545; KEGG R07290; MetaNetX MNXR99616.
- H+ + Oxalyl-CoA -> CO2 + Formyl-CoA(4-) in the cytosol. Oxalyl-CoA decarboxylase (EC 4.1.1.8), encoded by oxc [EC55989_2666]. Rhea 19335, 19336; KEGG R01908; MetaNetX MNXR102239.
- 6 H2O + Myo-Inositol hexakisphosphate -> Myo-Inositol + 6 Phosphate in the periplasm. Phytase (periplasm), encoded by appA [EC55989_1088]. MetaNetX MNXR102659.
- H+ + NADH + O2 + Phenylpropanoate -> Cis-3-(3-carboxyethyl)-3,5-cyclohexadiene-1,2-diol + NAD+ in the cytosol. Phenylpropanoate Dioxygenase (EC 1.14.12.19), encoded by hcaE [EC55989_2824] and hcaF [EC55989_2825] and hcaC [EC55989_2826] and hcaD [EC55989_2828]. Rhea 20359, 20357; MetaNetX MNXR103134.
- Cis-3-(3-carboxyethyl)-3,5-cyclohexadiene-1,2-diol + NAD+ -> 3-(2,3-Dihydroxyphenyl)propanoate + H+ + NADH in the cytosol. 2,3-dihydroxyphenylpropionate dehydrogenase (EC 1.3.1.87), encoded by hcaB [EC55989_2827]. Rhea 25065, 25062; MetaNetX MNXR97434.
- 2-Deoxy-D-ribose 1-phosphate <-> 2-Deoxy-D-ribose 5-phosphate in the cytosol. Phosphopentomutase 2 (deoxyribose) (EC 5.4.2.7), encoded by deoB [EC55989_5045]. Rhea 25208, 27660; KEGG R02749; MetaNetX MNXR103116.
- 2-Deoxy-D-ribose 5-phosphate -> Acetaldehyde + Glyceraldehyde 3-phosphate in the cytosol. Deoxyribose-phosphate aldolase (EC 4.1.2.4), encoded by deoC [EC55989_5043]. Rhea 12823, 12822; KEGG R01066; MetaNetX MNXR97787.
- L-tartrate -> H2O + Oxaloacetate in the cytosol. L(+)-tartrate dehydratase (EC 4.2.1.32), encoded by ttdA [EC55989_3476] and ttdB [EC55989_3477]. Rhea 15413, 15416; KEGG R00339; MetaNetX MNXR104718.
- 2-Oxoglutarate + O2 + Taurine -> Aminoacetaldehyde + CO2 + H+ + Sulfite + Succinate in the cytosol. Taurine dioxygenase (EC 1.14.11.17), encoded by tauD [EC55989_0375]. Rhea 15909, 15910; KEGG R05320; MetaNetX MNXR104730.
- H2O + Trehalose -> 2 D-Glucose in the periplasm. Alpha,alpha-trehalase (periplasm) (EC 3.2.1.28), encoded by treA [EC55989_1293]. Rhea 20868, 20869; KEGG R00010, R06103; MetaNetX MNXR95163.
- D-Xylose <-> D-Xylulose in the cytosol. Xylose isomerase (EC 5.3.1.5), encoded by xylA [EC55989_4020]. Rhea 22818, 22816; KEGG R01432; MetaNetX MNXR105253.
- ATP + D-Xylulose -> ADP + H+ + D-Xylulose 5-phosphate in the cytosol. Xylulokinase (EC 2.7.1.17), encoded by araB [EC55989_0061] or xylB [EC55989_4019]. Rhea 10966, 10965; KEGG R01639; MetaNetX MNXR105255.
- H2O + UDP-N-acetyl-D-galactosamine -> N-Acetyl-D-galactosamine 1-phosphate + 2 H+ + UMP in the periplasm. UDP-N-acetyl-D-galactosamine pyrophosphohydrolase (periplasm) (EC 3.6.1.45), encoded by ushA [EC55989_0493]. MetaNetX MNXR105017.
- N-Acetyl-D-galactosamine 1-phosphate + H2O -> N-Acetyl-D-galactosamine + Phosphate in the periplasm. N-acetyl-D-galactosamine 1-phosphatase (periplasm) (EC 3.1.3.10), no gene assigned. MetaNetX MNXR95233.
- H2O + UDP-N-acetyl-D-glucosamine -> N-Acetyl-D-glucosamine 1-phosphate + 2 H+ + UMP in the periplasm. UDP-N-acetyl-D-glucosamine pyrophosphohydrolase (periplasm) (EC 3.6.1.45), encoded by ushA [EC55989_0493]. MetaNetX MNXR105020.
- N-Acetyl-D-glucosamine 1-phosphate + H2O -> N-Acetyl-D-glucosamine + Phosphate in the periplasm. N-acetyl-D-glucosamine 1-phosphatase (periplasm) (EC 3.1.3.10), no gene assigned. MetaNetX MNXR95245.
- H2O + UDPgalactose -> Alpha-D-Galactose 1-phosphate + 2 H+ + UMP in the periplasm. UDPgalactose pyrophosphohydrolase (EC 3.6.1.45), encoded by ushA [EC55989_0493]. MetaNetX MNXR105060.
- Alpha-D-Galactose 1-phosphate + H2O -> D-Galactose + Phosphate in the periplasm. D-galactose 1-phosphatase (EC 3.1.3.94), encoded by agp [EC55989_1112]. Rhea 29316, 29317; KEGG R10622; MetaNetX MNXR99922.
- Chitobiose-6-phosphate + H2O -> N-Acetyl-D-glucosamine 6-phosphate + N-Acetyl-D-glucosamine in the cytosol. Chitobiose-6-phosphate hydrolase, encoded by chbF [EC55989_1902]. MetaNetX MNXR96671. Closed in the default model.
- H2O + UDPglucose -> D-Glucose 1-phosphate + 2 H+ + UMP in the periplasm. UDPglucose pyrophosphohydrolase (EC 3.6.1.8, 3.6.1.45, 3.6.1.9), encoded by ushA [EC55989_0493]. Rhea 29558, 29557; KEGG R00287; MetaNetX MNXR143430.
- ATP + Deoxyribose -> 2-Deoxy-D-ribose 5-phosphate + ADP + H+ in the cytosol. Deoxyribokinase (EC 2.7.1.15), encoded by deoK [EC55989_4933]. KEGG R02750; MetaNetX MNXR97781.
- H2O + UDP-D-glucuronate -> D-Glucuronate 1-phosphate + 2 H+ + UMP in the periplasm. UDP-D-glucuronate pyrophosphohydrolase (periplasm), encoded by ushA [EC55989_0493]. Rhea 29562, 29559; MetaNetX MNXR105055.
- D-Glucuronate 1-phosphate + H2O -> D-Glucuronate + Phosphate in the periplasm. Glucuronate 1-phosphate phosphatase (periplasm), no gene assigned. MetaNetX MNXR100480.
- ATP + D-Tagatose-1-phosphate -> ADP + H+ + D-Tagatose 1,6-biphosphate in the cytosol. D Tagatose 1 phosphate kinase, encoded by pfkB [EC55989_1890]. MetaNetX MNXR104664.
- H2O + Salicin -> 2-(Hydroxymethyl)phenol + D-Glucose in the cytosol. Salicin hydrolase (EC 3.2.1.21), encoded by EC55989_1668. MetaNetX MNXR104263.
- H2O + Uridine -> D-Ribose + Uracil in the cytosol. Uridine hydrolase (EC 3.2.2.3), encoded by rihB [EC55989_2415] or rihA [EC55989_0645] or rihC [EC55989_0029]. Rhea 15580, 15578; KEGG R01080; MetaNetX MNXR105161.
- H2O + Sucrose -> D-Fructose + D-Glucose in the cytosol. Sucrose hydrolyzing enzyme (EC 3.2.1.26, 3.2.1.10, 2.4.1.9, 2.4.1.10, 3.2.1.48, 3.2.1.20, 2.4.1.4), encoded by cscA [EC55989_2656]. KEGG R06087, R00801; MetaNetX MNXR104638.
- Cellobiose 6 phosphate -> D-Glucose 6-phosphate + D-Glucose in the cytosol. Cellobiose hydrolase (EC 3.2.1.86), encoded by EC55989_1668. KEGG R06112, R00839; MetaNetX MNXR96758.
- Cellobiose -> 2 D-Glucose in the cytosol. Cellobiose hydrolase (EC 3.2.1.21, 3.2.1.74), encoded by EC55989_1668. KEGG R00306, R06104; MetaNetX MNXR96241.
- D Arabinose <-> D-Ribulose in the cytosol. L-fucose isomerase (EC 5.3.1.3), encoded by fucI [EC55989_3081]. Rhea 13849, 13852; KEGG R01577; MetaNetX MNXR95909.
- N Acetyl D galactosamine 6 phosphate -> D-Tagatose 6-phosphate in the cytosol. Galactosamine-6-phosphate isomerase, encoded by agaI [EC55989_3561]. MetaNetX MNXR95235.
- Gamma-glutamyl-gamma-butyraldehyde + H2O + NADP+ <-> Gamma-glutamyl-gamma aminobutyric acid + 2 H+ + NADPH in the cytosol. Gamma-glutamyl-gamma aminobutyric acid dehydrogenase (EC 1.2.1.-), encoded by puuC [EC55989_1462]. Rhea 28410, 28412; KEGG R07418; MetaNetX MNXR100113.
- Gamma-glutamyl-gamma aminobutyric acid + H2O -> 4-Aminobutanoate + L-Glutamate in the cytosol. Gamma-glutamyl-gamma-aminobutyric acid hydrolase (EC 3.5.1.94), encoded by puuD [EC55989_1460]. Rhea 19740, 19739; KEGG R07419; MetaNetX MNXR100114.
- ATP + L-Glutamate + Putrescine -> ADP + Gamma-glutamyl-putrescine + H+ + Phosphate in the cytosol. Gamma glutamyl putrescine synthase (EC 6.3.1.11), encoded by puuA [EC55989_1459]. MetaNetX MNXR100132.
- Gamma-glutamyl-putrescine + H2O + O2 -> Gamma-glutamyl-gamma-butyraldehyde + Hydrogen peroxide + Ammonium in the cytosol. Gamma glutamyl putrescine oxidase, encoded by puuB [EC55989_1463]. MetaNetX MNXR100131.